# FabR - Enterobacteriales

Organism: Enterobacteriales
Source: RegPrecise 3
Regulator type: Transcription factor
Regulation mode: repressor
Genomes: Salmonella typhimurium LT2 (3 genes); Yersinia pestis KIM (4 genes); Erwinia carotovora subsp. atroseptica SCRI1043 (4 genes); Photorhabdus luminescens subsp. laumondii TTO1 (3 genes); Klebsiella pneumoniae subsp. pneumoniae MGH 78578 (3 genes); Citrobacter koseri ATCC BAA-895 (3 genes); Serratia proteamaculans 568 (4 genes); Enterobacter sp. 638 (3 genes); Edwardsiella tarda EIB202 (4 genes); Escherichia coli str. K-12 substr. MG1655 (3 genes); Proteus mirabilis HI4320 (3 genes); Erwinia amylovora ATCC 49946 (3 genes)
Most common sites: GGCGTACAAGTGTACGCT, AGCGTACACGTGTTAGCT, AGCTAACAGGTGTTCACT, AGCGTACAAGTGTACGCT, AGCGTACACGTGTACACT, AGCTAACATGTGTTCACT

Regulated gene orthologs, most conserved first:
- fabB (3-oxoacyl-[acyl-carrier-protein] synthase I): 12 of 12 genomes (STM2378, y1591, ECA3063, plu3184, KPN_02713, CKO_00462, Spro_3368, Ent638_2871, ETAE_2421, b2323, PMI1795, EAM_2336)
- fabA (3-hydroxydecanoyl-[acyl-carrier-protein] dehydratase): 12 of 12 genomes (STM1067, y2740, ECA1748, plu1772, KPN_00983, CKO_02114, Spro_1751, Ent638_1466, ETAE_1264, b0954, PMI0782, EAM_1374)
- hyIII (COG1272: Predicted membrane protein, hemolysin III homolog): 10 of 12 genomes (STM3049, y3285, ECA0757, KPN_03327, CKO_04262, Spro_3900, Ent638_3317, ETAE_2937, b2899, EAM_2786)
- lcfH (putative long-chain-fatty-acid--CoA ligase): 6 of 12 genomes (y3641, ECA3830, plu3671, Spro_0747, ETAE_0624, PMI2081)

Biological process: Fatty acid biosynthesis
Effector: Unsaturated acyl-ACP; Unsaturated acyl-CoA
Regulator family: TetR
